MNXR159070: Acetyl CoA C acyltransferase cis cis hexadec 7 10 dienoyl CoA

Reaction: 3 oxo 9Z 12Z octadec dienyl CoA + CoA = Cis cis hexadec 7 10 dienoyl CoA + acetyl-CoA
Not balanced or not checked.

The same reaction in each source database:
- BiGG KAT29 (Acetyl CoA C acyltransferase cis cis hexadec 7 10 dienoyl CoA): Acetyl-CoA + Cis cis hexadec 7 10 dienoyl CoA = Coenzyme A + 3 oxo  9Z 12Z  octadec dienyl CoA
